Reaction: H2O + 2-Oxohex-trans-4-enoate <-> 4-Hydroxy-2-oxohexanoate (SABIO-RK)
KEGG Reaction: R05297